Pathway figure: Methods for monitoring cancer cell pyroptosis
Paper: Methods for monitoring cancer cell pyroptosis. Shuo Wang, et al. Cancer Biol Med. 2022 Apr 15;19(4):398-414. PMC9088190, F1
Text mining of the figure suggests these Homo sapiens genes: WAS, HMGB1, GSDMD, NLRP3, TNF, GSDME, GSDMC, GZMB, GSDMB
Text mining of the figure suggests these Mus musculus genes: Was, Hmgb1, Gsdmd, Nlrp3, ap, Tnf, Gsdme, Gsdmc, Gzmb

Caption: The timeline and molecular mechanisms of pyroptosis. (A) Critical events in pyroptosis research. (B) Molecular mechanisms of pyroptosis. In the canonical pathway, upon stimulation with bacteria, viruses, or toxins, pattern recognition receptors on the cell surface activate downstream signaling pathways. Activated caspase-1 specifically cleaves gasdermin D (GSDMD) to produce GSDMD-N termini. The cleaved GSDMD-N fragment disrupts cell membrane integrity and induces cellular pyroptosis. In addition, activated caspase-1 promotes the production of mature IL-1β and IL-18, which induce an inflammatory response. Caspases-4/5/11 mainly mediate the noncanonical pathway of pyroptosis. Upon stimulation with bacterial lipopolysaccharide, activated caspases-4/5/11 specifically cleave GSDMD, leading to the formation of GSDMD pores that cause K+ efflux, thereby activating the NLRP3-caspase-1 signaling pathway and amplifying the inflammatory response. In addition, the formation of GSDMD pores is accompanied by Ca2+ efflux, which activates the calpain mechanism that promotes membrane rupture and the endosomal sorting complex required for the transport mechanism that promotes membrane repair. Various chemotherapeutic agents induce tumor cell pyroptosis by inducing the caspase-3-GSDME axis. Inhibition of TGF-β-activated kinase 1 (TAK1) induces pyroptosis in mouse macrophages through the caspase-8-GSDMD pathway. In addition, during hypoxic conditions, TNF-α produced by macrophages induces cancer cell pyroptosis using the caspase-8-GSDMC pathway.
